Pathway: L-lysine biosynthesis via AAA pathway
Organism: Candida albicans (strain SC5314 / ATCC MYA-2876) (Yeast)

Class: Amino-acid biosynthesis

Sub-pathway: L-alpha-aminoadipate from 2-oxoglutarate
Step 3 of 5: Homoaconitase, mitochondrial, gene LYS4 (CAALFM_C404410CA), UniProt Q5A644, EC 4.2.1.36
  (2R,3S)-homoisocitrate = cis-homoaconitate + H2O [RHEA:15485]
  Cofactors: [4Fe-4S] cluster
  Location: Mitochondrion

Sub-pathway: L-lysine from L-alpha-aminoadipate (fungal route)
Step 3 of 3: Saccharopine dehydrogenase [NAD(+), L-lysine-forming], gene LYS1 (CAALFM_C405320WA), UniProt P43065, EC 1.5.1.7
  L-saccharopine + NAD(+) + H2O = L-lysine + 2-oxoglutarate + NADH + H(+) [RHEA:12440]
  Evidence for the pathway: curator inference (PMID:7927784)
